Curated chemical-gene interactions, Comparative Toxicogenomics Database
Organism: Rattus norvegicus

Effects on cell and tissue processes:
- the compound affects creatinine metabolic process (PMID 22322189)

Compound: 3-acetyl-5-methyltetronic acid (MeSH C576701)
